Curated chemical-gene interactions, Comparative Toxicogenomics Database
Organism: Homo sapiens

The compound results in increased activity of protein alternative form:
- MTR (PMID 26989453)

Interactions in context:
- the compound inhibits the reaction [Homocysteine results in increased activity of CASP3 protein] (PMID 21237187)
- the compound inhibits the reaction [Homocysteine results in increased activity of CASP7 protein] (PMID 21237187)
- Aluminum inhibits the reaction [the compound results in increased activity of MTR protein alternative form] (PMID 26989453)
- Arsenic inhibits the reaction [the compound results in increased activity of MTR protein alternative form] (PMID 26989453)
- Buthionine Sulfoximine inhibits the reaction [the compound results in increased activity of MTR protein alternative form] (PMID 26989453)
- Lead inhibits the reaction [the compound results in increased activity of MTR protein alternative form] (PMID 26989453)
- the compound inhibits the reaction [Buthionine Sulfoximine inhibits the reaction [[Hydroxocobalamin co-treated with S-Adenosylmethionine] results in increased activity of MTR protein alternative form]] (PMID 26989453)
- Mercury inhibits the reaction [the compound results in increased activity of MTR protein alternative form] (PMID 26989453)
- Thimerosal inhibits the reaction [the compound results in increased activity of MTR protein alternative form] (PMID 26989453)

Effects on cell and tissue processes:
- [Thimerosal results in decreased glutathione biosynthetic process] which results in decreased abundance of the compound, in Neural Stem Cells, Cell Line, Tumor (PMID 26989453)

Compound: mecobalamin (MeSH C019476)
